# probable ATP-dependent helicase (PA3961); also called hrpB

Organism: Pseudomonas aeruginosa PAO1
Location: Cytoplasmic
Specific function: helicase activity, nucleic acid binding, ATP binding